# SKP2 (S-phase kinase associated protein 2)

Organism: Homo sapiens
Source: PhosphoSitePlus regulatory sites

Modified sites with a known effect (7):
- S34 O-GlcNAc: SKTSELLsGMGVSAL | function: protein stabilization; molecular association, regulation; ubiquitination; enzymatic activity, induced | process: cell cycle regulation; carcinogenesis, induced; cell growth, induced | protein binding: SKP1A (induced) | note: inhibits ubiquitination of itself and induces ubiquitination and degradation of downstream molecules | PMID 38396292
- S64 phosphorylation: SNLGHPEsPPRKRLK | function: activity, induced; protein stabilization; molecular association, regulation; ubiquitination; phosphorylation | process: cell cycle regulation; carcinogenesis, induced; cell growth, induced; transcription, induced | protein binding: CDH1 (disrupted); NKX3-1 (induced) | PMID 18239684; 20663873; 27065334; 33793628
- K68 acetylation: HPESPPRkRLKSKGS | function: protein stabilization; intracellular localization | process: carcinogenesis, induced; cell motility, induced | protein binding: SKP2 (induced) | PMID 22770219; 23230084
- K71 acetylation: SPPRKRLkSKGSDKD | function: protein stabilization; intracellular localization | process: carcinogenesis, induced; cell motility, induced | protein binding: SKP2 (induced) | PMID 22770219; 23230084
- S72 phosphorylation: PPRKRLKsKGSDKDF | function: activity, induced; protein stabilization; phosphorylation | process: cell cycle regulation | PMID 20663873; 26636645
- S256 phosphorylation: QTLLSSCsRLDELNL | function: molecular association, regulation; ubiquitination; enzymatic activity, induced; phosphorylation | process: carcinogenesis, induced; cell growth, induced; cell motility, induced; transcription, induced; signaling pathway regulation | protein binding: CUL1 (induced) | PMID 30413706; 33661942
- T417 phosphorylation: WGIKCRLtLQKPSCL | function: activity, induced; protein stabilization; ubiquitination | process: cell cycle regulation | PMID 20663873

Protein type: Cell cycle regulation; UBIQUITIN LIGASE; Ubiquitin conjugating system; Ubiquitin ligase
UniProt: Q13309
